A compound

[Properties]
  Formula: C10H16N2O8R2

[Reactions]
  Dolichyl phosphate D-mannose + [Protein]-L-serine <=> Dolichyl phosphate + this compound (R04072, EC 2.4.1.109)

This compound is 3-O-(alpha-D-Mannosyl)-L-serinyl-[protein].
KEGG compound C02863
Also called: O-D-Mannosylprotein

[Comment]
  Generic compound in reaction hierarchy
  3-O-(alpha-D-Mannosyl)-L-threonyl-[protein]

[Cross-references]
  PubChem: 5800
